ZNF345
Organism: Homo sapiens
Identifier: Q14585
Protein name: Zinc finger protein 345

Regulation collected from pathway and interaction resources:
1. Signalling regulators without a cited paper, each activates ZNF345: STK17A [Wang]
2. FOXP3 (Forkhead box protein P3) regulates transcription of ZNF345 [HTRIdb; PMID 20554955]

Intercellular roles and location: intracellular